Pathway figure: Z-Ligustilide Induces c-Myc-Dependent Apoptosis via Activation of ER-Stress Signaling in Hypoxic Oral Cancer Cells
Paper: Z-Ligustilide Induces c-Myc-Dependent Apoptosis via Activation of ER-Stress Signaling in Hypoxic Oral Cancer Cells. Ren-Jun Hsu, et al. Front Oncol. 2022;12:824043. PMC9043595, F7
Text mining of the figure suggests these Homo sapiens genes: ERN1, XBP1, XBP1P1, HMBS, BBC3, PMAIP1, BCL2L11, CASP1, CASP2, CASP4, CASP5, CASP6, CASP8, CASP9, CASP10, CASP12, CASP14, CASP3, CASP7, SETD2, MYC

Caption: The schematic plot illustrates the proposed pathway in which ligustilide-induced apoptosis in hypoxic oral cancer cells is dependent on c-Myc upregulation resulting from inhibition of proteasome degradation and elevation of ER-stress signaling. The role of HIF-1 in this system is not clear and awaits additional experimental evidence.
